Curated chemical-gene interactions, Comparative Toxicogenomics Database
Organism: Bos taurus

Interactions in context:
- Acetylcysteine inhibits the reaction [SAO protein results in increased oxidation of the compound] (PMID 10942576)
- SAO protein results in increased metabolism of the compound (PMID 16019149)
- [SAO protein results in increased metabolism of the compound] which results in increased abundance of Acrolein (PMID 16019149)
- [SAO protein results in increased metabolism of the compound] which results in increased abundance of Hydrogen Peroxide (PMID 16019149)
- SAO protein results in increased oxidation of the compound (PMID 10942576)

Effects on cell and tissue processes:
- [pimagedine results in decreased activity of SAO protein] inhibits the reaction [the compound results in increased apoptotic process], in Brain, Microglia, Cells, Cultured (PMID 16019149)
- Acetylcysteine inhibits the reaction [[SAO protein results in increased oxidation of the compound] which results in increased cell death], in Leukocytes, Cell Line, Tumor (PMID 10942576)
- [SAO protein results in increased oxidation of the compound] which results in increased cell death, in Leukocytes, Cell Line, Tumor (PMID 10942576)
- [Heparin results in decreased import across plasma membrane] results in decreased uptake of [the compound binds to TEMPO], in Aorta, Endothelial Cells, Cells, Cultured (PMID 34085520)
- [the compound binds to Cardiolipins] promotes the reaction [[Adenosine Diphosphate co-treated with ferrous sulfate] results in increased membrane lipid catabolic process] (PMID 8394269)
- [the compound binds to TEMPO] inhibits the reaction [MPO protein results in increased reactive nitrogen species metabolic process], in Aorta, Endothelial Cells, Cells, Cultured (PMID 34085520)
- [the compound binds to TEMPO] inhibits the reaction [[MPO protein results in increased reactive nitrogen species metabolic process] which results in increased abundance of 3-nitrotyrosine], in Aorta, Endothelial Cells, Cells, Cultured (PMID 34085520)

Compound: Spermine (MeSH D013096)
